MNXR132527: unspecific monooxygenase

Reaction: 7-Benzyloxyresorufin (MNXM166668) + O2 (MNXM735438) + NADPH (MNXM738702) = benzaldehyde (MNXM371) + NADP(+) (MNXM5) + resorufin (MNXM80720)
Not balanced or not checked.
EC numbers: 1.14.14.1 (unspecific monooxygenase)

The same reaction in each source database:
- SABIO-RK 13998: H+ + NADPH + O2 + 7-Benzyloxyresorufin = NADP+ + Benzaldehyde + Resorufin
